Complex: Integrin alphaE-beta7 complex
Organism: Homo sapiens
Complex Portal accession: CPX-1824
Also called: alpha-E/beta-7 integrin complex; αEβ7 integrin complex
Assembly: Heterodimer

Cell adhesion, bi-directional signaling receptor which functions as a link between the extra-cellular matrix and the cytoskeleton. Receptor for E-cadherin. It mediates adhesion of intra-epithelial T-lymphocytes to epithelial cell monolayers.

Properties: Heterodimer of an alpha and a beta subunit. The alpha subunit is composed of an heavy and a light chain linked by a disulfide bond. The ligand-binding site forms in a region at the intersection of the integrin alpha-chain beta-propeller and the betaI domain, with the alpha chain being central in determining ligand specificity.

Gene Ontology: transmembrane signaling receptor activity (GO:0004888); integrin-mediated signaling pathway (GO:0007229); cell-matrix adhesion (GO:0007160); alphaE-beta7 integrin complex (GO:0034691)

Components:
- ITGB7 (Integrin beta-7, UniProt P26010), 1 copy
- ITGAE (Integrin alpha-E, UniProt P38570), 1 copy

Reactome: R-HSA-265415
PDB structures: 8ZJF
Evidence: physical interaction evidence used in manual assertion (ECO:0000353); emdb:EMD-60143
References: PMID 19693543, PMID 12297042, PMID 38781659, PMID 25023170